# neuropilin 2
KEGG ortholog K06819
Symbol: NRP2

Pathways:
Virion - Lassa virus and SFTS virus (map03273)
IgSF CAM signaling (map04517)

Functional classification:
KEGG Orthology (KO) > Brite Hierarchies > Protein families: genetic information processing > Membrane trafficking
Membrane trafficking > Autophagy > Other autophagy associated proteins > Others

Genes in model organisms:
Homo sapiens (human): NRP2
Mus musculus (house mouse): Nrp2
Rattus norvegicus (rat): Nrp2
Danio rerio (zebrafish): nrp2a, nrp2b

References:
Chen H et al. Neuropilin-2, a novel member of the neuropilin family, is a high affinity receptor for the semaphorins Sema E and Sema IV but not Sema III. Neuron 19:547-59 (1997) PMID:9331348
Favier B et al. Neuropilin-2 interacts with VEGFR-2 and VEGFR-3 and promotes human endothelial cell survival and migration. Blood 108:1243-50 (2006) PMID:16621967
